Type: synthetic organic, approved drug

Targets:
- H1 receptor [HRH1] (antagonist, selective; pKi 10.3; human)
- P2X7 [P2RX7] (allosteric modulator, positive; human; PMID 21262970)

Ligand: clemastine